L-leucine biosynthesis in Pseudomonas fluorescens (strain ATCC BAA-477 / NRRL B-23932 / Pf-5)

Class: Amino-acid biosynthesis

Sub-pathway: L-leucine from 3-methyl-2-oxobutanoate
Step 1 of 4: 2-isopropylmalate synthase, gene leuA (PFL_4946), UniProt Q4K6V7, EC 2.3.3.13
  3-methyl-2-oxobutanoate + acetyl-CoA + H2O = (2S)-2-isopropylmalate + CoA + H(+) [RHEA:21524]
  Cofactors: Mg(2+)
  Location: Cytoplasm
  Function: Catalyzes the condensation of the acetyl group of acetyl-CoA with 3-methyl-2-oxobutanoate (2-ketoisovalerate) to form 3-carboxy-3-hydroxy-4-methylpentanoate (2-isopropylmalate).
  Evidence for the pathway: by sequence model
Step 2 of 4: 3-isopropylmalate dehydratase large subunit, gene leuC (PFL_2063), UniProt Q4KF08, EC 4.2.1.33
  (2R,3S)-3-isopropylmalate = (2S)-2-isopropylmalate [RHEA:32287]
  Cofactors: [4Fe-4S] cluster
  Evidence for the pathway: by sequence model
Step 2 of 4: 3-isopropylmalate dehydratase small subunit, gene leuD (PFL_2064), UniProt Q4KF07, EC 4.2.1.33
  (2R,3S)-3-isopropylmalate = (2S)-2-isopropylmalate [RHEA:32287]
  Function: Catalyzes the isomerization between 2-isopropylmalate and 3-isopropylmalate, via the formation of 2-isopropylmaleate.
  Evidence for the pathway: by sequence model
Step 3 of 4: 3-isopropylmalate dehydrogenase, gene leuB (PFL_2066), UniProt Q4KF05, EC 1.1.1.85
  (2R,3S)-3-isopropylmalate + NAD(+) = 4-methyl-2-oxopentanoate + CO2 + NADH [RHEA:32271]
  Cofactors: Mg(2+), Mn(2+)
  Location: Cytoplasm
  Evidence for the pathway: by sequence model
